Target: TNF (part 1 of 3)
Organism: Homo sapiens
Identifier: P01375
Protein name: Tumor necrosis factor

Regulation collected from pathway and interaction resources:
TNFRSF1A (Tumor necrosis factor receptor superfamily member 1A) inhibits TNF [AlzPathway, BioGRID, CancerCellMap, CellCall, CellPhoneDB, Cui2007, DIP, HINT, HPMR, HPRD, InnateDB, IntAct, Lit-BM-17, Macrophage, NetPath, SPIKE, Wang, Wojtowicz2020; PMID 18067990, 2170559, 10634209, 14743216, 20080539, 2158863, 2170974, 22801493, 23955153, 11448951, 12887920, 1310388, 15173183, 19287455, 20103630, 22028622, 22099304, 24070898, 25911380, 2848815, 33495445, 33961781, 7852363, 8182064, 8288897, 8805640, 9568681, 19084540, 25241761, 36179048, 12753742, 15485837, 22675546, 23032187, 23746843, 24726327, 24980434, 26186194, 26670046, 27560715, 9488135, 1331108, 3034874, 17145710]
TNFRSF1B (Tumor necrosis factor receptor superfamily member 1B) activates TNF [BioGRID, CancerCellMap, CellCall, CellPhoneDB, DIP, HINT, HPMR, HPRD, InnateDB, IntAct, Lit-BM-17, Macrophage, NetPath, SPIKE, Wang, Wojtowicz2020; PMID 7930591, 7966397, 2158863, 7664431, 1328224, 14743216, 2172983, 11448951, 1310388, 15173183, 16170321, 19287455, 21081755, 24070898, 7852363, 8182064, 8805640, 9568681, 19084540, 15485837, 9488135, 8590321, 1655744, 17145710]
TRADD (Tumor necrosis factor receptor type 1-associated DEATH domain protein) inhibits TNF [HINT, InnateDB, NetPath, SPIKE, Wang; PMID 12887920, 19287455, 21822306, 22099304, 23955153, 30561431, 15485837, 17145710]
RBCK1 (RanBP-type and C3HC4-type zinc finger-containing protein 1) inhibits TNF [HINT, Wang; PMID 23032186, 23104095, 23955153, 25911380]
ADAM17 (Disintegrin and metalloproteinase domain-containing protein 17) activates TNF [HPRD, HPRD-phos, SIGNOR, Wang; PMID 10799478, 12135369, 9034190]
RELA (Transcription factor p65) inhibits TNF [HINT, Wang; PMID 16199883, 21245135, 21602809]
TNFAIP3 (Tumor necrosis factor alpha-induced protein 3) activates TNF [Cui2007, HINT, Wang; PMID 22099304, 23032186, 30561431]
ZFP36 (mRNA decay activator protein ZFP36) inhibits TNF [BioGRID, SPIKE; PMID 21784977, 20599781]
CREB1 (Cyclic AMP-responsive element-binding protein 1) activates TNF [SPIKE; PMID 21084670]
CSF1 (Macrophage colony-stimulating factor 1) activates TNF [HPRD, Wang; PMID 8336080]
CSNK1A1 (Casein kinase I isoform alpha) acts on TNF [PhosphoPoint, PhosphoSite; PMID 8597870]
CSNK2A1 (Casein kinase II subunit alpha) acts on TNF [HPRD, PhosphoSite, phosphoELM; PMID 8597870]
CSNK2A2 (Casein kinase II subunit alpha') acts on TNF [HPRD, PhosphoPoint, PhosphoSite, phosphoELM; PMID 8597870]
HNRNPU (Heterogeneous nuclear ribonucleoprotein U) activates TNF [SIGNOR; PMID 17174306]
IFNG (Interferon gamma) activates TNF [HPRD, Wang; PMID 3139842]
PDIK1L (Serine/threonine-protein kinase PDIK1L) acts on TNF [HPRD, HPRD-phos, iPTMnet, phosphoELM; PMID 8597870]
SIRT6 (NAD-dependent protein deacylase sirtuin-6) activates TNF [SIGNOR; PMID 23552949]
Signalling regulators without a cited paper, each activates TNF: ADIPOQ, CAV1, CCL2, CREBBP, CTF1, EP300, EPX, FCGR2C, FN1, FOS, GFER, GRK5, GSTP1, HMGB1, HNF1A, HSPA1A, HSPA1B, IFNA1, IL12B, IL12RB1, IL23A, IL23R, IRF5, IRF6, JAK2, LBR, LPL, MMP1, MYC, NFATC1, NFATC2, NFATC3, NR0B2, NR1H2, NR1H3, NR2F1, NR3C1, NSA2, PI3, PITRM1, PYCARD, RB1, RFFL, RPS6KB1, RXRA, RXRB, RXRG, STAT3, TXN, TYK2, WWOX [Wang]; MYD88 [Cui2007, Wang]; NFKB1 [KEGG, Wang]; NFKB1+RELA [KEGG-MEDICUS]
Signalling regulators without a cited paper, each inhibits TNF: ANGPT1, APEX1, BABAM2, BMP7, CCND1, CFLAR, CHGA, CSF2, CSF3, CTSB, CYLD, EIF2AK2, F3, GCG, GCLC, GOLGA4, HDAC2, HGF, HMOX1, IER3, IKBKB, IL17A, IL18BP, INS, ITGAM, LRRFIP1, LXN, MAP2K3, MAP4K4, MAPK11, MAPK14, NPPA, PFDN4, PLK1, PPARA, PRDX2, PRKCQ, PROC, PTEN, S100B, SERPINA3, SERPINE1, SFTPA2, SIRPA, SLPI, SMC3, SOCS1, SP1, STAT5A, STAT5B, STC1, TBP, TNFAIP8, TNIP1, TRAF1, ZBTB17, ZFAND5 [Wang]
Signalling regulators without a cited paper, each acts on TNF: EEF2K [PhosphoPoint]
Signalling regulators without a cited paper, each activates (majority of sources) or inhibits TNF: JUN [KEGG, Wang]
NFKB1 complex induces transcription of TNF [CytReg, ExTRI, GEREDB, IntAct, NTNU.Curated, TFactS, TRRUST; PMID 10049353, 10079106, 10199558, 10201927, 10206979, 10228009, 10485496, 10486238, 10497105, 10497896, 10541434, 10542243, 10551799, 10553096, 10585438, 10608299, 10615065, 10619401, 10640750, 10640752, 10748079, 10751398, 10754326, 10760263, 10775461, 10775602, 10779525, 10837498, 10926553, 10926836, 10947072, 10948181, 10963848, 10996384, 11007940, 11007957, 11023661, 11059688, 11087751, 11094063, 11124825, 11243852, 11259437, 11266376, 11278855, 11297551, 11312646, 11340079, 11340302, 11367517, 11374025, 11470802, 11490006, 11500175, 11564889, 11594750, 11675405, 11739517, 11746378, 11749970, 11831701, 11856733, 11877397, 12010802, 12032830, 12058956, 12080044, 12105194, 12115600, 12117498, 12165487, 12168659, 12176740, 12181188, 12193734, 12213589, 12225945, 12403783, 12452437, 12479867, 12527815, 12540841, 12600818, 12610112, 12619377, 12620799, 12657243, 12673210, 12686724, 12712434, 12773487, 12813034, 12829616, 12855710, 12917325, 1315830, 13679081, 14527995, 14563845, 14572618, 14575704, 14646597, 14729949, 14760889, 14960579, 14976218, 14991270, 14993593, 15013838, 15024051, 15131058, 15141332, 15175554, 15313406, 15465827, 15466196, 15470505, 15480988, 15526279, 15592525, 15601669, 15611276, 15615091, 15660126, 15669179, 15728492, 15735680, 15743782, 15811878, 15812247, 15913942, 15928193, 15980040, 16004996, 16040075, 16055086, 16107255, 16112155, 16159934, 1618817, 16199883, 16279946, 16288471, 16317058, 16365438, 16433741, 16483936, 16569682, 16684540, 16707469, 16757480, 16762333, 16831897, 16834536, 16850160, 16870149, 16916598, 16931033, 16954198, 16998474, 17049230, 17084384, 17142966, 17268554, 17292554, 17303559, 17351769, 17384033, 17390058, 17407192, 17442180, 17484137, 17513725, 17537727, 17537988, 17646159, 17665043, 17666485, 17707233, 17721042, 17878386, 17884817, 18048358, 18057724, 18077329, 18092345, 18177935, 18285351, 18357389, 18408586, 18650421, 18651635, 18689673, 18719026, 18720042, 18772140, 18801463, 18996370, 19025640, 19026727, 19027873, 19055644, 1905804, 1906051, 19132242, 19169266, 19285436, 19340308, 19376732, 19420112, 19489038, 19530226, 19706766, 19734226, 19846753, 19851467, 20066113, 20097764, 20139176, 20164416, 20195282, 20195489, 20220144, 20221401, 20221720, 20237317, 20332214, 20413104, 20416375, 20484576, 20534538, 20544543, 20547752, 2056282, 20617556, 20686703, 20696864, 20700770, 20974955, 2104921, 21098092, 21108432, 21125645, 21138578, 21299717, 21367920, 21502320, 21537341, 21562054, 21628458, 21912593, 21982894, 21994466, 22021035, 22108091, 22219126, 22301786, 22388040, 2263628, 22661093, 22723832, 22782967, 22798670, 23178569, 23195252, 23201825, 23335080, 23811275, 23857586, 23922745, 23967268, 23967302, 23971673, 24012417, 2405250, 24129565, 24130828, 24337575, 24383830, 24557496, 24908318, 25161822, 25690886, 25888873, 26004152, 26023919, 26114754, 26408955, 26516703, 26596471, 26997758, 27075886, 27338466, 27534992, 28039105, 7499267, 7583354, 7608567, 7624137, 7643522, 7758674, 7797515, 7876168, 7895918, 7907090, 8043432, 8051093, 8219230, 8258705, 8264646, 8515079, 8622636, 8626413, 8679226, 8692885, 8702657, 8798400, 8804426, 8805669, 8830655, 8871061, 8975883, 9053449, 9056676, 9092569, 9129150, 9211933, 9281604, 9317150, 9351830, 9372929, 9374527, 9435375, 9439980, 9442380, 9452444, 9560343, 9581775, 9691914, 9694874, 9724652, 9727009, 9742085, 9830008, 9831247, 9888295, 9916692, 9916895]
NFKB1+NFKB2 complex induces transcription of TNF [CytReg, ExTRI, GEREDB, IntAct, NTNU.Curated, TFactS, TRRUST; PMID 10049353, 10079106, 10199558, 10201927, 10206979, 10228009, 10485496, 10486238, 10497105, 10497896, 10541434, 10542243, 10551799, 10553096, 10585438, 10608299, 10615065, 10619401, 10640750, 10640752, 10748079, 10751398, 10754326, 10760263, 10775461, 10775602, 10779525, 10837498, 10926553, 10926836, 10947072, 10948181, 10963848, 10996384, 11007940, 11007957, 11023661, 11059688, 11087751, 11094063, 11124825, 11243852, 11259437, 11266376, 11278855, 11297551, 11312646, 11340079, 11340302, 11367517, 11374025, 11470802, 11490006, 11500175, 11564889, 11594750, 11675405, 11739517, 11746378, 11749970, 11831701, 11856733, 11877397, 12010802, 12032830, 12058956, 12080044, 12105194, 12115600, 12117498, 12165487, 12168659, 12176740, 12181188, 12193734, 12213589, 12225945, 12403783, 12452437, 12479867, 12527815, 12540841, 12600818, 12610112, 12619377, 12620799, 12657243, 12673210, 12686724, 12712434, 12773487, 12813034, 12829616, 12855710, 12917325, 1315830, 13679081, 14527995, 14563845, 14572618, 14575704, 14646597, 14729949, 14760889, 14960579, 14976218, 14991270, 14993593, 15013838, 15024051, 15131058, 15141332, 15175554, 15313406, 15465827, 15466196, 15470505, 15480988, 15526279, 15592525, 15601669, 15611276, 15615091, 15660126, 15669179, 15728492, 15735680, 15743782, 15811878, 15812247, 15913942, 15928193, 15980040, 16004996, 16040075, 16055086, 16107255, 16112155, 16159934, 1618817, 16199883, 16279946, 16288471, 16317058, 16365438, 16433741, 16483936, 16569682, 16684540, 16707469, 16757480, 16762333, 16831897, 16834536, 16850160, 16870149, 16916598, 16931033, 16954198, 16998474, 17049230, 17084384, 17142966, 17268554, 17292554, 17303559, 17351769, 17384033, 17390058, 17407192, 17442180, 17484137, 17513725, 17537727, 17537988, 17646159, 17665043, 17666485, 17707233, 17721042, 17878386, 17884817, 18048358, 18057724, 18077329, 18092345, 18177935, 18285351, 18357389, 18408586, 18650421, 18651635, 18689673, 18719026, 18720042, 18772140, 18801463, 18996370, 19025640, 19026727, 19027873, 19055644, 1905804, 1906051, 19132242, 19169266, 19285436, 19340308, 19376732, 19420112, 19489038, 19530226, 19706766, 19734226, 19846753, 19851467, 20066113, 20097764, 20139176, 20164416, 20195282, 20195489, 20220144, 20221401, 20221720, 20237317, 20332214, 20413104, 20416375, 20484576, 20534538, 20544543, 20547752, 2056282, 20617556, 20686703, 20696864, 20700770, 20974955, 2104921, 21098092, 21108432, 21125645, 21138578, 21299717, 21367920, 21502320, 21537341, 21562054, 21628458, 21912593, 21982894, 21994466, 22021035, 22108091, 22219126, 22301786, 22388040, 2263628, 22661093, 22723832, 22782967, 22798670, 23178569, 23195252, 23201825, 23335080, 23811275, 23857586, 23922745, 23967268, 23967302, 23971673, 24012417, 2405250, 24129565, 24130828, 24337575, 24383830, 24557496, 24908318, 25161822, 25690886, 25888873, 26004152, 26023919, 26114754, 26408955, 26516703, 26596471, 26997758, 27075886, 27338466, 27534992, 28039105, 7499267, 7583354, 7608567, 7624137, 7643522, 7758674, 7797515, 7876168, 7895918, 7907090, 8043432, 8051093, 8219230, 8258705, 8264646, 8515079, 8622636, 8626413, 8679226, 8692885, 8702657, 8798400, 8804426, 8805669, 8830655, 8871061, 8975883, 9053449, 9056676, 9092569, 9129150, 9211933, 9281604, 9317150, 9351830, 9372929, 9374527, 9435375, 9439980, 9442380, 9452444, 9560343, 9581775, 9691914, 9694874, 9724652, 9727009, 9742085, 9830008, 9831247, 9888295, 9916692, 9916895]
NFKB1+REL complex induces transcription of TNF [CytReg, ExTRI, GEREDB, IntAct, NTNU.Curated, TFactS, TRRUST; PMID 10049353, 10079106, 10199558, 10201927, 10206979, 10228009, 10485496, 10486238, 10497105, 10497896, 10541434, 10542243, 10551799, 10553096, 10585438, 10608299, 10615065, 10619401, 10640750, 10640752, 10748079, 10751398, 10754326, 10760263, 10775461, 10775602, 10779525, 10837498, 10926553, 10926836, 10947072, 10948181, 10963848, 10996384, 11007940, 11007957, 11023661, 11059688, 11087751, 11094063, 11124825, 11243852, 11259437, 11266376, 11278855, 11297551, 11312646, 11340079, 11340302, 11367517, 11374025, 11470802, 11490006, 11500175, 11564889, 11594750, 11675405, 11739517, 11746378, 11749970, 11831701, 11856733, 11877397, 12010802, 12032830, 12058956, 12080044, 12105194, 12115600, 12117498, 12165487, 12168659, 12176740, 12181188, 12193734, 12213589, 12225945, 12403783, 12452437, 12479867, 12527815, 12540841, 12600818, 12610112, 12619377, 12620799, 12657243, 12673210, 12686724, 12712434, 12773487, 12813034, 12829616, 12855710, 12917325, 1315830, 13679081, 14527995, 14563845, 14572618, 14575704, 14646597, 14729949, 14760889, 14960579, 14976218, 14991270, 14993593, 15013838, 15024051, 15131058, 15141332, 15175554, 15313406, 15465827, 15466196, 15470505, 15480988, 15526279, 15592525, 15601669, 15611276, 15615091, 15660126, 15669179, 15728492, 15735680, 15743782, 15811878, 15812247, 15913942, 15928193, 15980040, 16004996, 16040075, 16055086, 16107255, 16112155, 16159934, 1618817, 16199883, 16279946, 16288471, 16317058, 16365438, 16433741, 16483936, 16569682, 16684540, 16707469, 16757480, 16762333, 16831897, 16834536, 16850160, 16870149, 16916598, 16931033, 16954198, 16998474, 17049230, 17084384, 17142966, 17268554, 17292554, 17303559, 17351769, 17384033, 17390058, 17407192, 17442180, 17484137, 17513725, 17537727, 17537988, 17646159, 17665043, 17666485, 17707233, 17721042, 17878386, 17884817, 18048358, 18057724, 18077329, 18092345, 18177935, 18285351, 18357389, 18408586, 18650421, 18651635, 18689673, 18719026, 18720042, 18772140, 18801463, 18996370, 19025640, 19026727, 19027873, 19055644, 1905804, 1906051, 19132242, 19169266, 19285436, 19340308, 19376732, 19420112, 19489038, 19530226, 19706766, 19734226, 19846753, 19851467, 20066113, 20097764, 20139176, 20164416, 20195282, 20195489, 20220144, 20221401, 20221720, 20237317, 20332214, 20413104, 20416375, 20484576, 20534538, 20544543, 20547752, 2056282, 20617556, 20686703, 20696864, 20700770, 20974955, 2104921, 21098092, 21108432, 21125645, 21138578, 21299717, 21367920, 21502320, 21537341, 21562054, 21628458, 21912593, 21982894, 21994466, 22021035, 22108091, 22219126, 22301786, 22388040, 2263628, 22661093, 22723832, 22782967, 22798670, 23178569, 23195252, 23201825, 23335080, 23811275, 23857586, 23922745, 23967268, 23967302, 23971673, 24012417, 2405250, 24129565, 24130828, 24337575, 24383830, 24557496, 24908318, 25161822, 25690886, 25888873, 26004152, 26023919, 26114754, 26408955, 26516703, 26596471, 26997758, 27075886, 27338466, 27534992, 28039105, 7499267, 7583354, 7608567, 7624137, 7643522, 7758674, 7797515, 7876168, 7895918, 7907090, 8043432, 8051093, 8219230, 8258705, 8264646, 8515079, 8622636, 8626413, 8679226, 8692885, 8702657, 8798400, 8804426, 8805669, 8830655, 8871061, 8975883, 9053449, 9056676, 9092569, 9129150, 9211933, 9281604, 9317150, 9351830, 9372929, 9374527, 9435375, 9439980, 9442380, 9452444, 9560343, 9581775, 9691914, 9694874, 9724652, 9727009, 9742085, 9830008, 9831247, 9888295, 9916692, 9916895]
NFKB1+RELA complex induces transcription of TNF [CytReg, ExTRI, GEREDB, IntAct, KEGG-MEDICUS, NTNU.Curated, TFactS, TRRUST; PMID 10049353, 10079106, 10199558, 10201927, 10206979, 10228009, 10485496, 10486238, 10497105, 10497896, 10541434, 10542243, 10551799, 10553096, 10585438, 10608299, 10615065, 10619401, 10640750, 10640752, 10748079, 10751398, 10754326, 10760263, 10775461, 10775602, 10779525, 10837498, 10926553, 10926836, 10947072, 10948181, 10963848, 10996384, 11007940, 11007957, 11023661, 11059688, 11087751, 11094063, 11124825, 11243852, 11259437, 11266376, 11278855, 11297551, 11312646, 11340079, 11340302, 11367517, 11374025, 11470802, 11490006, 11500175, 11564889, 11594750, 11675405, 11739517, 11746378, 11749970, 11831701, 11856733, 11877397, 12010802, 12032830, 12058956, 12080044, 12105194, 12115600, 12117498, 12165487, 12168659, 12176740, 12181188, 12193734, 12213589, 12225945, 12403783, 12452437, 12479867, 12527815, 12540841, 12600818, 12610112, 12619377, 12620799, 12657243, 12673210, 12686724, 12712434, 12773487, 12813034, 12829616, 12855710, 12917325, 1315830, 13679081, 14527995, 14563845, 14572618, 14575704, 14646597, 14729949, 14760889, 14960579, 14976218, 14991270, 14993593, 15013838, 15024051, 15131058, 15141332, 15175554, 15313406, 15465827, 15466196, 15470505, 15480988, 15526279, 15592525, 15601669, 15611276, 15615091, 15660126, 15669179, 15728492, 15735680, 15743782, 15811878, 15812247, 15913942, 15928193, 15980040, 16004996, 16040075, 16055086, 16107255, 16112155, 16159934, 1618817, 16199883, 16279946, 16288471, 16317058, 16365438, 16433741, 16483936, 16569682, 16684540, 16707469, 16757480, 16762333, 16831897, 16834536, 16850160, 16870149, 16916598, 16931033, 16954198, 16998474, 17049230, 17084384, 17142966, 17268554, 17292554, 17303559, 17351769, 17384033, 17390058, 17407192, 17442180, 17484137, 17513725, 17537727, 17537988, 17646159, 17665043, 17666485, 17707233, 17721042, 17878386, 17884817, 18048358, 18057724, 18077329, 18092345, 18177935, 18285351, 18357389, 18408586, 18650421, 18651635, 18689673, 18719026, 18720042, 18772140, 18801463, 18996370, 19025640, 19026727, 19027873, 19055644, 1905804, 1906051, 19132242, 19169266, 19285436, 19340308, 19376732, 19420112, 19489038, 19530226, 19706766, 19734226, 19846753, 19851467, 20066113, 20097764, 20139176, 20164416, 20195282, 20195489, 20220144, 20221401, 20221720, 20237317, 20332214, 20413104, 20416375, 20484576, 20534538, 20544543, 20547752, 2056282, 20617556, 20686703, 20696864, 20700770, 20974955, 2104921, 21098092, 21108432, 21125645, 21138578, 21299717, 21367920, 21502320, 21537341, 21562054, 21628458, 21912593, 21982894, 21994466, 22021035, 22108091, 22219126, 22301786, 22388040, 2263628, 22661093, 22723832, 22782967, 22798670, 23178569, 23195252, 23201825, 23335080, 23811275, 23857586, 23922745, 23967268, 23967302, 23971673, 24012417, 2405250, 24129565, 24130828, 24337575, 24383830, 24557496, 24908318, 25161822, 25690886, 25888873, 26004152, 26023919, 26114754, 26408955, 26516703, 26596471, 26997758, 27075886, 27338466, 27534992, 28039105, 7499267, 7583354, 7608567, 7624137, 7643522, 7758674, 7797515, 7876168, 7895918, 7907090, 8043432, 8051093, 8219230, 8258705, 8264646, 8515079, 8622636, 8626413, 8679226, 8692885, 8702657, 8798400, 8804426, 8805669, 8830655, 8871061, 8975883, 9053449, 9056676, 9092569, 9129150, 9211933, 9281604, 9317150, 9351830, 9372929, 9374527, 9435375, 9439980, 9442380, 9452444, 9560343, 9581775, 9691914, 9694874, 9724652, 9727009, 9742085, 9830008, 9831247, 9888295, 9916692, 9916895]
NFKB1+RELB complex induces transcription of TNF [CytReg, ExTRI, GEREDB, IntAct, NTNU.Curated, TFactS, TRRUST; PMID 10049353, 10079106, 10199558, 10201927, 10206979, 10228009, 10485496, 10486238, 10497105, 10497896, 10541434, 10542243, 10551799, 10553096, 10585438, 10608299, 10615065, 10619401, 10640750, 10640752, 10748079, 10751398, 10754326, 10760263, 10775461, 10775602, 10779525, 10837498, 10926553, 10926836, 10947072, 10948181, 10963848, 10996384, 11007940, 11007957, 11023661, 11059688, 11087751, 11094063, 11124825, 11243852, 11259437, 11266376, 11278855, 11297551, 11312646, 11340079, 11340302, 11367517, 11374025, 11470802, 11490006, 11500175, 11564889, 11594750, 11675405, 11739517, 11746378, 11749970, 11831701, 11856733, 11877397, 12010802, 12032830, 12058956, 12080044, 12105194, 12115600, 12117498, 12165487, 12168659, 12176740, 12181188, 12193734, 12213589, 12225945, 12403783, 12452437, 12479867, 12527815, 12540841, 12600818, 12610112, 12619377, 12620799, 12657243, 12673210, 12686724, 12712434, 12773487, 12813034, 12829616, 12855710, 12917325, 1315830, 13679081, 14527995, 14563845, 14572618, 14575704, 14646597, 14729949, 14760889, 14960579, 14976218, 14991270, 14993593, 15013838, 15024051, 15131058, 15141332, 15175554, 15313406, 15465827, 15466196, 15470505, 15480988, 15526279, 15592525, 15601669, 15611276, 15615091, 15660126, 15669179, 15728492, 15735680, 15743782, 15811878, 15812247, 15913942, 15928193, 15980040, 16004996, 16040075, 16055086, 16107255, 16112155, 16159934, 1618817, 16199883, 16279946, 16288471, 16317058, 16365438, 16433741, 16483936, 16569682, 16684540, 16707469, 16757480, 16762333, 16831897, 16834536, 16850160, 16870149, 16916598, 16931033, 16954198, 16998474, 17049230, 17084384, 17142966, 17268554, 17292554, 17303559, 17351769, 17384033, 17390058, 17407192, 17442180, 17484137, 17513725, 17537727, 17537988, 17646159, 17665043, 17666485, 17707233, 17721042, 17878386, 17884817, 18048358, 18057724, 18077329, 18092345, 18177935, 18285351, 18357389, 18408586, 18650421, 18651635, 18689673, 18719026, 18720042, 18772140, 18801463, 18996370, 19025640, 19026727, 19027873, 19055644, 1905804, 1906051, 19132242, 19169266, 19285436, 19340308, 19376732, 19420112, 19489038, 19530226, 19706766, 19734226, 19846753, 19851467, 20066113, 20097764, 20139176, 20164416, 20195282, 20195489, 20220144, 20221401, 20221720, 20237317, 20332214, 20413104, 20416375, 20484576, 20534538, 20544543, 20547752, 2056282, 20617556, 20686703, 20696864, 20700770, 20974955, 2104921, 21098092, 21108432, 21125645, 21138578, 21299717, 21367920, 21502320, 21537341, 21562054, 21628458, 21912593, 21982894, 21994466, 22021035, 22108091, 22219126, 22301786, 22388040, 2263628, 22661093, 22723832, 22782967, 22798670, 23178569, 23195252, 23201825, 23335080, 23811275, 23857586, 23922745, 23967268, 23967302, 23971673, 24012417, 2405250, 24129565, 24130828, 24337575, 24383830, 24557496, 24908318, 25161822, 25690886, 25888873, 26004152, 26023919, 26114754, 26408955, 26516703, 26596471, 26997758, 27075886, 27338466, 27534992, 28039105, 7499267, 7583354, 7608567, 7624137, 7643522, 7758674, 7797515, 7876168, 7895918, 7907090, 8043432, 8051093, 8219230, 8258705, 8264646, 8515079, 8622636, 8626413, 8679226, 8692885, 8702657, 8798400, 8804426, 8805669, 8830655, 8871061, 8975883, 9053449, 9056676, 9092569, 9129150, 9211933, 9281604, 9317150, 9351830, 9372929, 9374527, 9435375, 9439980, 9442380, 9452444, 9560343, 9581775, 9691914, 9694874, 9724652, 9727009, 9742085, 9830008, 9831247, 9888295, 9916692, 9916895]
NFKB2 complex induces transcription of TNF [CytReg, ExTRI, GEREDB, IntAct, NTNU.Curated, TFactS, TRRUST; PMID 10049353, 10079106, 10199558, 10201927, 10206979, 10228009, 10485496, 10486238, 10497105, 10497896, 10541434, 10542243, 10551799, 10553096, 10585438, 10608299, 10615065, 10619401, 10640750, 10640752, 10748079, 10751398, 10754326, 10760263, 10775461, 10775602, 10779525, 10837498, 10926553, 10926836, 10947072, 10948181, 10963848, 10996384, 11007940, 11007957, 11023661, 11059688, 11087751, 11094063, 11124825, 11243852, 11259437, 11266376, 11278855, 11297551, 11312646, 11340079, 11340302, 11367517, 11374025, 11470802, 11490006, 11500175, 11564889, 11594750, 11675405, 11739517, 11746378, 11749970, 11831701, 11856733, 11877397, 12010802, 12032830, 12058956, 12080044, 12105194, 12115600, 12117498, 12165487, 12168659, 12176740, 12181188, 12193734, 12213589, 12225945, 12403783, 12452437, 12479867, 12527815, 12540841, 12600818, 12610112, 12619377, 12620799, 12657243, 12673210, 12686724, 12712434, 12773487, 12813034, 12829616, 12855710, 12917325, 1315830, 13679081, 14527995, 14563845, 14572618, 14575704, 14646597, 14729949, 14760889, 14960579, 14976218, 14991270, 14993593, 15013838, 15024051, 15131058, 15141332, 15175554, 15313406, 15465827, 15466196, 15470505, 15480988, 15526279, 15592525, 15601669, 15611276, 15615091, 15660126, 15669179, 15728492, 15735680, 15743782, 15811878, 15812247, 15913942, 15928193, 15980040, 16004996, 16040075, 16055086, 16107255, 16112155, 16159934, 1618817, 16199883, 16279946, 16288471, 16317058, 16365438, 16433741, 16483936, 16569682, 16684540, 16707469, 16757480, 16762333, 16831897, 16834536, 16850160, 16870149, 16916598, 16931033, 16954198, 16998474, 17049230, 17084384, 17142966, 17268554, 17292554, 17303559, 17351769, 17384033, 17390058, 17407192, 17442180, 17484137, 17513725, 17537727, 17537988, 17646159, 17665043, 17666485, 17707233, 17721042, 17878386, 17884817, 18048358, 18057724, 18077329, 18092345, 18177935, 18285351, 18357389, 18408586, 18650421, 18651635, 18689673, 18719026, 18720042, 18772140, 18801463, 18996370, 19025640, 19026727, 19027873, 19055644, 1905804, 1906051, 19132242, 19169266, 19285436, 19340308, 19376732, 19420112, 19489038, 19530226, 19706766, 19734226, 19846753, 19851467, 20066113, 20097764, 20139176, 20164416, 20195282, 20195489, 20220144, 20221401, 20221720, 20237317, 20332214, 20413104, 20416375, 20484576, 20534538, 20544543, 20547752, 2056282, 20617556, 20686703, 20696864, 20700770, 20974955, 2104921, 21098092, 21108432, 21125645, 21138578, 21299717, 21367920, 21502320, 21537341, 21562054, 21628458, 21912593, 21982894, 21994466, 22021035, 22108091, 22219126, 22301786, 22388040, 2263628, 22661093, 22723832, 22782967, 22798670, 23178569, 23195252, 23201825, 23335080, 23811275, 23857586, 23922745, 23967268, 23967302, 23971673, 24012417, 2405250, 24129565, 24130828, 24337575, 24383830, 24557496, 24908318, 25161822, 25690886, 25888873, 26004152, 26023919, 26114754, 26408955, 26516703, 26596471, 26997758, 27075886, 27338466, 27534992, 28039105, 7499267, 7583354, 7608567, 7624137, 7643522, 7758674, 7797515, 7876168, 7895918, 7907090, 8043432, 8051093, 8219230, 8258705, 8264646, 8515079, 8622636, 8626413, 8679226, 8692885, 8702657, 8798400, 8804426, 8805669, 8830655, 8871061, 8975883, 9053449, 9056676, 9092569, 9129150, 9211933, 9281604, 9317150, 9351830, 9372929, 9374527, 9435375, 9439980, 9442380, 9452444, 9560343, 9581775, 9691914, 9694874, 9724652, 9727009, 9742085, 9830008, 9831247, 9888295, 9916692, 9916895]
NFKB2+REL complex induces transcription of TNF [CytReg, ExTRI, GEREDB, IntAct, NTNU.Curated, TFactS, TRRUST; PMID 10049353, 10079106, 10199558, 10201927, 10206979, 10228009, 10485496, 10486238, 10497105, 10497896, 10541434, 10542243, 10551799, 10553096, 10585438, 10608299, 10615065, 10619401, 10640750, 10640752, 10748079, 10751398, 10754326, 10760263, 10775461, 10775602, 10779525, 10837498, 10926553, 10926836, 10947072, 10948181, 10963848, 10996384, 11007940, 11007957, 11023661, 11059688, 11087751, 11094063, 11124825, 11243852, 11259437, 11266376, 11278855, 11297551, 11312646, 11340079, 11340302, 11367517, 11374025, 11470802, 11490006, 11500175, 11564889, 11594750, 11675405, 11739517, 11746378, 11749970, 11831701, 11856733, 11877397, 12010802, 12032830, 12058956, 12080044, 12105194, 12115600, 12117498, 12165487, 12168659, 12176740, 12181188, 12193734, 12213589, 12225945, 12403783, 12452437, 12479867, 12527815, 12540841, 12600818, 12610112, 12619377, 12620799, 12657243, 12673210, 12686724, 12712434, 12773487, 12813034, 12829616, 12855710, 12917325, 1315830, 13679081, 14527995, 14563845, 14572618, 14575704, 14646597, 14729949, 14760889, 14960579, 14976218, 14991270, 14993593, 15013838, 15024051, 15131058, 15141332, 15175554, 15313406, 15465827, 15466196, 15470505, 15480988, 15526279, 15592525, 15601669, 15611276, 15615091, 15660126, 15669179, 15728492, 15735680, 15743782, 15811878, 15812247, 15913942, 15928193, 15980040, 16004996, 16040075, 16055086, 16107255, 16112155, 16159934, 1618817, 16199883, 16279946, 16288471, 16317058, 16365438, 16433741, 16483936, 16569682, 16684540, 16707469, 16757480, 16762333, 16831897, 16834536, 16850160, 16870149, 16916598, 16931033, 16954198, 16998474, 17049230, 17084384, 17142966, 17268554, 17292554, 17303559, 17351769, 17384033, 17390058, 17407192, 17442180, 17484137, 17513725, 17537727, 17537988, 17646159, 17665043, 17666485, 17707233, 17721042, 17878386, 17884817, 18048358, 18057724, 18077329, 18092345, 18177935, 18285351, 18357389, 18408586, 18650421, 18651635, 18689673, 18719026, 18720042, 18772140, 18801463, 18996370, 19025640, 19026727, 19027873, 19055644, 1905804, 1906051, 19132242, 19169266, 19285436, 19340308, 19376732, 19420112, 19489038, 19530226, 19706766, 19734226, 19846753, 19851467, 20066113, 20097764, 20139176, 20164416, 20195282, 20195489, 20220144, 20221401, 20221720, 20237317, 20332214, 20413104, 20416375, 20484576, 20534538, 20544543, 20547752, 2056282, 20617556, 20686703, 20696864, 20700770, 20974955, 2104921, 21098092, 21108432, 21125645, 21138578, 21299717, 21367920, 21502320, 21537341, 21562054, 21628458, 21912593, 21982894, 21994466, 22021035, 22108091, 22219126, 22301786, 22388040, 2263628, 22661093, 22723832, 22782967, 22798670, 23178569, 23195252, 23201825, 23335080, 23811275, 23857586, 23922745, 23967268, 23967302, 23971673, 24012417, 2405250, 24129565, 24130828, 24337575, 24383830, 24557496, 24908318, 25161822, 25690886, 25888873, 26004152, 26023919, 26114754, 26408955, 26516703, 26596471, 26997758, 27075886, 27338466, 27534992, 28039105, 7499267, 7583354, 7608567, 7624137, 7643522, 7758674, 7797515, 7876168, 7895918, 7907090, 8043432, 8051093, 8219230, 8258705, 8264646, 8515079, 8622636, 8626413, 8679226, 8692885, 8702657, 8798400, 8804426, 8805669, 8830655, 8871061, 8975883, 9053449, 9056676, 9092569, 9129150, 9211933, 9281604, 9317150, 9351830, 9372929, 9374527, 9435375, 9439980, 9442380, 9452444, 9560343, 9581775, 9691914, 9694874, 9724652, 9727009, 9742085, 9830008, 9831247, 9888295, 9916692, 9916895]

Intercellular roles and location: cell surface, cell surface ligand, extracellular, intracellular, ligand, plasma membrane, receptor, secreted, transmembrane, transmembrane predicted
SIGNOR pathways: Alzheimer; COVID-19 Causal Network; Death Receptor Signaling; Inhibition of Apoptosis; Mitochondrial Control of Apoptosis; Multiple sclerosis; NF-KB Canonical; P38 Signaling; SARS-COV APOPTOSIS; SARS-CoV CYTOKINE STORM; TNF-alpha Signaling; Thyroid Hormone Metabolism
NetPath pathways: TNF-related weak inducer of apoptosis (TWEAK); Tumor necrosis factor (TNF) alpha